Pathway: gluconeogenesis
Organism: Clostridium perfringens (strain SM101 / Type A)

Class: Carbohydrate biosynthesis

Member: Glucose-6-phosphate isomerase, gene pgi (CPR_2252), UniProt Q0SQS9, EC 5.3.1.9
  alpha-D-glucose 6-phosphate = beta-D-fructose 6-phosphate [RHEA:11816]
  Location: Cytoplasm
  Evidence for the pathway: by sequence model
Member: Triosephosphate isomerase, gene tpiA (CPR_1299), UniProt Q0STD6, EC 5.3.1.1
  D-glyceraldehyde 3-phosphate = dihydroxyacetone phosphate [RHEA:18585]
  Location: Cytoplasm
  Evidence for the pathway: by sequence model
